MNXR156834: Exchange of HisLysGlu

Reaction: Histidyl-Lysyl-Glutamate (MNXM744744) [side 1] = Histidyl-Lysyl-Glutamate (MNXM744744) [side 2]
Mass and charge balanced. Transport between compartments.
Compounds:
- Histidyl-Lysyl-Glutamate (MNXM744744; biggM:hislysglu), C17H28N6O6, charge 0, SMILES N[C@H](CC1=CNC=N1)C(=O)N[C@@H](CCCC[NH3+])C(=O)N[C@H](CCC(=O)[O-])C(=O)O

The same reaction in each source database:
- BiGG EX_hislysglu_e (Exchange of HisLysGlu): Histidyl-Lysyl-Glutamate [model boundary] = Histidyl-Lysyl-Glutamate [extracellular]
